Pathway: flavonoid biosynthesis
Organism: Arabidopsis thaliana (Mouse-ear cress)

Class: Secondary metabolite biosynthesis

Member: Anthocyanidin 3-O-glucoside 2'''-O-xylosyltransferase, gene A3G2XYLT (At5g54060), UniProt Q9LVW3, EC 2.4.2.51
  an anthocyanidin 3-O-beta-D-glucoside + UDP-alpha-D-xylose = an anthocyanidin 3-O-beta-D-sambubioside + UDP + 2 H(+) [RHEA:35443] PMID:21899608
Member: Type III polyketide synthase C, gene At4g00040, UniProt O81305, EC 2.3.1.-
  Location: Endoplasmic reticulum
  Function: Plant type III polyketide synthases (PKSs) that catalyzes the condensation of malonyl-CoA units with various CoA ester starter molecules to generate a diverse array of natural products including long-chain alkyl alpha-pyrones.
  Evidence for the pathway: by similarity
Member: Anthocyanidin reductase, gene BAN (At1g61720), UniProt Q9SEV0, EC 1.3.1.77
  a (2R,3R)-flavan-3-ol + 2 NAD(+) = an anthocyanidin with a 3-hydroxy group + 2 NADH + 2 H(+) [RHEA:11640] PMID:12532018, PMID:14725861
  a (2R,3R)-flavan-3-ol + 2 NADP(+) = an anthocyanidin with a 3-hydroxy group + 2 NADPH + 2 H(+) [RHEA:11644] PMID:12532018, PMID:14725861
  Regulation: Inhibited by (+)-catechin, quercetin and (+)- and (-)-dihydroquercetin. Not inhibited by salt. Positive cooperativity with NADPH acting as cosubstrate and modulator.
  Function: Involved in the biosynthesis of condensed tannins. Converts cyanidin into (-)-epicatechin as the major product.
Member: Chalcone--flavanone isomerase 1, gene CHI1 (At3g55120), UniProt P41088, EC 5.5.1.6
  a chalcone = a flavanone.
  Function: Catalyzes the intramolecular cyclization of bicyclic chalcones into tricyclic (S)-flavanones. Responsible for the isomerization of 4,2',4',6'-tetrahydroxychalcone (also termed chalcone) into naringenin.
Member: Chalcone--flavanone isomerase 2, gene CHI2 (At5g66220), UniProt Q9FKW3, EC 5.5.1.6
  a chalcone = a flavanone.
Member: Probable chalcone--flavanone isomerase 3, gene CHI3 (At5g05270), UniProt Q8VZW3, EC 5.5.1.6
  a chalcone = a flavanone.
  Function: Involved in anthocyanin biosynthesis.
Member: Chalcone synthase, gene CHS (At5g13930), UniProt P13114, EC 2.3.1.74
  (E)-4-coumaroyl-CoA + 3 malonyl-CoA + 3 H(+) = 2',4,4',6'-tetrahydroxychalcone + 3 CO2 + 4 CoA [RHEA:11128]
  Function: The primary product of this enzyme is 4,2',4',6'-tetrahydroxychalcone (also termed naringenin-chalcone or chalcone) which can under specific conditions spontaneously isomerize into naringenin.
Member: Flavonoid 3'-monooxygenase, gene CYP75B1 (At5g07990), UniProt Q9SD85, EC 1.14.14.82
  a 3'-unsubstituted flavone + reduced [NADPH--hemoprotein reductase] + O2 = a 3'-hydroxyflavone + oxidized [NADPH--hemoprotein reductase] + H2O + H(+) [RHEA:16337]
  Cofactors: heme
  Location: Endoplasmic reticulum membrane; Single-pass type III membrane protein
  Function: Catalyzes the 3'-hydroxylation of the flavonoid B-ring to the 3',4'-hydroxylated state. Convert naringenin to eriodictyol and dihydrokaempferol to dihydroquercetin.
Member: Protein DETOXIFICATION 41, gene DTX41 (At3g59030), UniProt Q9LYT3
  Location: Vacuole membrane; Multi-pass membrane protein
  Function: Acts as a flavonoid/H(+)-antiporter that control the vacuolar sequestration of flavonoids in the seed coat endothelium (PubMed:11283341, PubMed:17601828). Could transport the anthocyanin cyanidin-3-O-glucoside (PubMed:17601828) and epicatechin 3'-O-glucoside (PubMed:19684242) in vitro.
Member: Naringenin,2-oxoglutarate 3-dioxygenase, gene F3H (At3g51240), UniProt Q9S818, EC 1.14.11.9
  a (2S)-flavan-4-one + 2-oxoglutarate + O2 = a (2R,3R)-dihydroflavonol + succinate + CO2 [RHEA:18621]
  Cofactors: Fe(2+), L-ascorbate
Member: Flavonol synthase/flavanone 3-hydroxylase, gene FLS1 (At5g08640), UniProt Q96330, EC 1.14.11.9, 1.14.20.6
  a (2R,3R)-dihydroflavonol + 2-oxoglutarate + O2 = a flavonol + succinate + CO2 + H2O [RHEA:21088]
  a (2S)-flavan-4-one + 2-oxoglutarate + O2 = a (2R,3R)-dihydroflavonol + succinate + CO2 [RHEA:18621]
  Cofactors: L-ascorbate, Fe(2+)
  Location: Cytoplasm. Nucleus
Member: Flavonol synthase 3, gene FLS3 (At5g63590), UniProt Q9FFQ5, EC 1.14.20.6
  a (2R,3R)-dihydroflavonol + 2-oxoglutarate + O2 => a flavonol + succinate + CO2 + H2O [RHEA:21088] PMID:19433090
  Cofactors: Fe(2+)
  Evidence for the pathway: experimental (PMID:19433090)
Member: Probable flavonol synthase 4, gene FLS4 (At5g63595), UniProt F4KAS1, EC 1.14.20.6
  a (2R,3R)-dihydroflavonol + 2-oxoglutarate + O2 = a flavonol + succinate + CO2 + H2O [RHEA:21088]
  Cofactors: Fe(2+)
Member: Probable flavonol synthase 5, gene FLS5 (At5g63600), UniProt Q9FFQ4, EC 1.14.20.6
  a (2R,3R)-dihydroflavonol + 2-oxoglutarate + O2 = a flavonol + succinate + CO2 + H2O [RHEA:21088]
  Cofactors: Fe(2+)
Member: Probable flavonol synthase 6, gene FLS6 (At5g43935), UniProt F4K7D5, EC 1.14.20.6
  a (2R,3R)-dihydroflavonol + 2-oxoglutarate + O2 = a flavonol + succinate + CO2 + H2O [RHEA:21088]
  Cofactors: Fe(2+)
Member: Type III polyketide synthase A, gene PKSA (At1g02050), UniProt O23674, EC 2.3.1.-
  Location: Endoplasmic reticulum
  Function: Plant type III polyketide synthases (PKSs) that catalyzes the condensation of malonyl-CoA units with various CoA ester starter molecules to generate a diverse array of natural products including long-chain alkyl alpha-pyrones. Accepts up to C(20) chain-length fatty acyl CoAs as starter substrates, and carries out sequential condensations with malonyl-CoA to produce triketide and tetraketide alpha-pyrones, potential sporopollenin precursors (PubMed:19043200, PubMed:21193570). Favorite substrates for are midchain- and v-hydroxylated fatty acyl-CoAs (e.g. 12-hydroxyoctadecanoyl-CoA and 16-hydroxyhexadecanoyl-CoA). Required for pollen development and sporopollenin biosynthesis, the major constituent of exine in the outer pollen wall (PubMed:20442277, PubMed:21193570). In vitro, can use 4-coumaroyl-coenzyme A as substrate to produce bis-noryangonin and fatty acyl-coenzyme A as substrate to produce medium-chain alkyl pyrones. May play a role in both the synthesis of pollen fatty acids and phenolics found in exine (PubMed:20442277).
  Evidence for the pathway: by similarity
Member: Type III polyketide synthase B, gene PKSB (At4g34850), UniProt Q8LDM2, EC 2.3.1.-
  Location: Endoplasmic reticulum
  Function: Plant type III polyketide synthases (PKSs) that catalyzes the condensation of malonyl-CoA units with various CoA ester starter molecules to generate a diverse array of natural products including long-chain alkyl alpha-pyrones. Accepts up to C(20) chain-length fatty acyl CoAs as starter substrates, and carries out sequential condensations with malonyl-CoA to produce triketide and tetraketide alpha-pyrones, potential sporopollenin precursors (PubMed:19043200, PubMed:21193570). Favorite substrates for are midchain- and v-hydroxylated fatty acyl-CoAs (e.g. 12-hydroxyoctadecanoyl-CoA and 16-hydroxyhexadecanoyl-CoA). Required for pollen development and sporopollenin biosynthesis, the major constituent of exine in the outer pollen wall (PubMed:20442277, PubMed:21193570). In vitro, can use 4-coumaroyl-coenzyme A as substrate to produce bis-noryangonin and fatty acyl-coenzyme A as substrate to produce medium-chain alkyl pyrones. May play a role in both the synthesis of pollen fatty acids and phenolics found in exine (PubMed:20442277).
  Evidence for the pathway: by similarity
Member: UDP-glucosyl transferase 73B2, gene UGT73B2 (At4g34135), UniProt Q94C57, EC 2.4.1.-, 2.4.1.237
  a 7-O-hydroxy-flavonol + UDP-alpha-D-glucose = a flavonol 7-O-beta-D-glucoside + UDP + H(+) [RHEA:23164] PMID:14697269
